Transient neonatal diabetes mellitus
KEGG disease H00513
Category: Endocrine and metabolic disease

Neonatal diabetes mellitus (NDM), which is a monogenic form of diabetes, is a heterogeneous group of disorders characterized by hyperglycemia in the first 6 months of life. NDM is categorized into transient (TNDM) and permanent (PNDM). TNDM is a developmental disorder of insulin production that resolves by age 18 months but can reappear later in life. TNDM is different from type 1 diabetes since no islet cell antibodies or autoimmune phenomenon were found in these patients. 6q24-related TNDM is an imprinting disorder resulting from overexpression of at least two imprinted genes, PLAGL1 and HYMAI, on chromosome 6q24. Hypomethylation of multiple imprinted loci is associated with mutations in ZFP57. Mutations in ABCC8 and KCNJ11 encoding Kir6.2 and SUR1 are other genetic causes of TNDM.

[Genes]
  (TNDM1) ZFP57 (ZFP57 zinc finger protein)
  (TNDM1) PLAGL1 (PLAG1 like zinc finger 1)
  (TNDM2) ABCC8 (ATP binding cassette subfamily C member 8)
  (TNDM3) KCNJ11 (potassium inwardly rectifying channel subfamily J member 11)

[Pathways]
  Insulin secretion (hsa04911)

[Classification]
  Human diseases in ICD-11 classification > 19 Certain conditions originating in the perinatal period > Transitory endocrine or metabolic disorders specific to fetus or newborn > KB60  Transitory disorders of carbohydrate metabolism specific to fetus or newborn

[Cross-references]
  ICD-11: KB60.20
  MeSH: C563322 C563672 C566432
  OMIM: 601410 610374 610582

[References]
  Xu XF and Du LZ. Epigenetics in neonatal diseases. Chin Med J (Engl) 123:2948-54 (2010) doi:10.3760/cma.j.issn.0366-6999.2010.20.036
  Temple IK and Shield JP. 6q24 transient neonatal diabetes. Rev Endocr Metab Disord 11:199-204 (2010) doi:10.1007/s11154-010-9150-4
  Polak M and Cave H. Neonatal diabetes mellitus: a disease linked to multiple mechanisms. Orphanet J Rare Dis 2:12 (2007) doi:10.1186/1750-1172-2-12
  Mackay DJ et al. Hypomethylation of multiple imprinted loci in individuals with transient neonatal diabetes is associated with mutations in ZFP57. Nat Genet 40:949-51 (2008) PMID:18622393 [ZFP57]
  Arima T et al. A conserved imprinting control region at the HYMAI/ZAC domain is implicated in transient neonatal diabetes mellitus. Hum Mol Genet 10:1475-83 (2001) PMID:11448939 [PLAGL1]
  Babenko AP et al. Activating mutations in the ABCC8 gene in neonatal diabetes mellitus. N Engl J Med 355:456-66 (2006) PMID:16885549 [ABCC8]
  Yorifuji T et al. The C42R mutation in the Kir6.2 (KCNJ11) gene as a cause of transient neonatal diabetes, childhood diabetes, or later-onset, apparently type 2 diabetes mellitus. J Clin Endocrinol Metab 90:3174-8 (2005) PMID:15784703 [KCNJ11]
